Transporter (UniProt Q27999, BMDBP02241)

Organism: Bos taurus
Type: enzyme
General function: Involved in glycine transmembrane transporter activity

Associated metabolites:
Glycine